MNXR181807: aldehyde dehydrogenase [NAD(P)+]

Reaction: NADH (MNXM10) + tetracosanoate (MNXM3297) = 15-tetracosenal (MNXM22837) + NAD(+) (MNXM8) + H2O (WATER)
Not balanced or not checked.
EC numbers: 1.2.1.5 (aldehyde dehydrogenase [NAD(P)(+)])

The same reaction in each source database:
- ModelSEED rxn36490 (aldehyde dehydrogenase [NAD(P)+]; ALDEHYDE-DEHYDROGENASE-NADORNOP+-RXN.c.metaexp.CPD-14267_NAD_NADH_TETRACOSANOATE; ALDH; aldehyde:NAD(P)+ oxidoreductase): H2O + NAD + (15Z)-tetracos-15-enal = NADH + tetracosanoate
